Organism: Escherichia coli K-12 MG1655
Location: Periplasm
General function: Involved in transporter activity
Specific function: Required for the activity of the bacterial periplasmic transport system of putrescine. Polyamine binding protein

Metabolites:
Adenosine triphosphate; ADP; Hydrogen ion; Phosphate; Putrescine; Water

Gene Ontology:
Component: cell part; outer membrane-bounded periplasmic space; periplasmic space
Function: transporter activity
Process: establishment of localization; transport

References:
PMID 9278503, PMID 16738553, PMID 9298646, PMID 8905232, PMID 8416922, PMID 9761835, PMID 9651355

Protein: Putrescine-binding periplasmic protein (potF, b0854, UniProt P31133)